Pathway figure: Interactions between root defence responses upon root and leaf herbivory
Paper: The impact of Spodoptera exigua herbivory on Meloidogyne incognita-induced root responses depends on the nematodes’ life cycle stages. Crispus M Mbaluto, et al. AoB Plants. 2020 Aug;12(4):plaa029. PMC7336558, F4

Caption: Interactions between root defence responses upon root and leaf herbivory. Schematic illustration of induced defences in tomato roots including the phytohormones jasmonic acid (JA), salicylic acid (SA), abscisic acid (ABA), the glycoalkaloid α-tomatine and defence genes (Lipoxygenase D (LoxD), Leucine aminopeptidase A (LapA), Le4 abscisic acid-responsive, Basic-β-1-glucanase (GluB)) and glycoalkaloid metabolism (GAME) genes (jasmonate-responsive ETHYLENE RESPONSE FACTOR 4 transcription factor (JRE4) and GLYCOALKLOID METABOLISM 1 (GAME1)). The top panel represents phytohormones and gene expression induced in tomato roots by the caterpillar Spodoptera exigua on plants of different ages (4.8, 6.2 and 8 weeks). The bottom panel represents phytohormones and gene expression induced in tomato roots by the root-knot nematode (RKN) Meloidogyne incognita at different root infection cycle stages (invasion stage estimated at 5 days post-nematode inoculation (dpi), galling stage estimated at 15 dpi and reproduction stage estimated at 30 dpi). The middle panel shows the effect of S. exigua leaf feeding on root responses induced by M. incognita (MiSe) compared to those infected with M. incognita (Mi) alone at 30 dpi (hormonal cross-talk). White boxes: no response, yellow boxes: increase in trait levels or upregulation of gene expression, blue boxes: decrease in traits levels or downregulation of gene expression and green box: hypothetical involvement. In the proposed hormonal cross-talk schedule in the middle, dotted red lines show negative cross-talk, the black arrows show the steps in the JA pathway and the dashed black arrows represents several unknown steps. In our cross-talk model, we propose that the increase in SA affects the JA pathway negatively at the level of the MYC transcription factor. At the same time, the increase in ABA levels blocks the ethylene (ET) pathway, which regulates the ETHYLENE RESPONSIVE FACTOR (ERF) branch of the JA pathway. We hypothesize that the absence of ET promotes the activity of the JRE4 transcription factor, which enhances transcription of the GAME pathway. Based on the response of the defence marker gene LapA in MiSe plants at 30 dpi, we also hypothesize that this pathway leading to late JA responses is involved in the interaction.
